MNXR97899: Endotoxin Synthesis (lauroyl transferase)

Reaction: alpha-Kdo-(2->4)-alpha-Kdo-(2->6)-lipid IVA (E. coli) (MNXM1104740) + Dodecanoyl-[acyl-carrier protein] (MNXM726234) = KDO(2)-lipid IV(A) with laurate (MNXM731019) + acyl carrier protein
Not balanced or not checked.
Compounds:
- alpha-Kdo-(2->4)-alpha-Kdo-(2->6)-lipid IVA (E. coli) (MNXM1104740; chebi:60365), C84H148N2O37P2, charge -6, SMILES CCCCCCCCCCC[C@@H](O)CC(=O)N[C@H]1[C@H](OC[C@H]2O[C@H](OP(=O)([O-])[O-])[C@H](NC(=O)C[C@H](O)CCCCCCCCCCC)[C@@H](OC(=O)C[C@H](O)CCCCCCCCCCC)[C@@H]2O)O[C@H](CO[C@]2(C(=O)[O-])C[C@@H](O[C@]3(C(=O)[O-])C[C@@H](O)[C@@H](O)[C@@H]([C@H](O)CO)O3)[C@@H](O)[C@@H]([C@H](O)CO)O2)[C@@H](OP(=O)([O-])[O-])[C@@H]1OC(=O)C[C@H](O)CCCCCCCCCCC
- Dodecanoyl-[acyl-carrier protein] (MNXM726234; keggC:C05223), C12H23OS*, charge 0, SMILES [*]SC(=O)CCCCCCCCCCC
- KDO(2)-lipid IV(A) with laurate (MNXM731019; biggM:kdo2lipid4L)
- acyl carrier protein (named as in the source reaction)
EC numbers: 2.3.1.241 (Kdo2-lipid IVA acyltransferase)

The same reaction in each source database:
- BiGG EDTXS1 (Endotoxin Synthesis (lauroyl transferase)): Acyl carrier protein + KDO(2)-lipid IV(A) with laurate = Dodecanoyl-ACP (n-C12:0ACP) + KDO(2)-lipid IV(A)
